Ketol-acid reductoisomerase, mitochondrial (ILV5, YLR355C, UniProt P06168); also called Acetohydroxy-acid reductoisomerase, Alpha-keto-beta-hydroxylacil reductoisomerase

Organism: Saccharomyces cerevisiae S288C
EC: 1.1.1.86
Location: Mitochondrion
General function: Involved in oxidoreductase activity
Specific function: (R)-2,3-dihydroxy-3-methylbutanoate + NADP(+) = (S)-2-hydroxy-2-methyl-3-oxobutanoate + NADPH

Pathways:
Pantothenate and CoA biosynthesis (PW002463); Pantothenate and CoA biosynthesis (ec00770); Valine, leucine and isoleucine biosynthesis (ec00290)

Reactions:
2-Dehydropantoic acid + NADPH + hydron => NADP + (R)-Pantoic acid
NADPH + hydron + 2-Acetolactate => NADP + (R)-2,3-Dihydroxy-isovalerate
NADPH + hydron + (S)-2-acetyl-2-hydroxybutanoate => NADP + (R)-2,3-Dihydroxy-3-methylvalerate

Metabolites:
(S)-2-Aceto-2-hydroxybutanoic acid; (R)-2,3-Dihydroxy-isovalerate; (R)-2,3-Dihydroxy-3-methylvalerate; 2-Dehydropantoic acid; (S)-2-Acetolactate; (R)-Pantoic acid; 2-Acetolactate; NADPH; NADP; (S)-2-acetyl-2-hydroxybutanoate; hydron

Gene Ontology:
Function: oxidoreductase activity, acting on CH-OH group of donors; oxidoreductase activity, acting on the CH-OH group of donors, NAD or NADP as acceptor; coenzyme binding; ketol-acid reductoisomerase activity; catalytic activity; binding; oxidoreductase activity; cofactor binding
Process: cellular amino acid biosynthetic process; branched chain family amino acid biosynthetic process; metabolic process; cellular metabolic process; cellular amino acid and derivative metabolic process; cellular amino acid metabolic process; oxidation reduction

References:
PMID 3027658, PMID 9169871, PMID 7895733, PMID 8962070, PMID 14562106, PMID 18407956